Organism: Salmonella paratyphi A (strain AKU_12601)

Member: N-acetylmuramic acid 6-phosphate etherase, gene murQ (SSPA0279), UniProt B5BAU0, EC 4.2.1.126
  N-acetyl-D-muramate 6-phosphate + H2O = N-acetyl-D-glucosamine 6-phosphate + (R)-lactate [RHEA:26410]
  Evidence for the pathway: by sequence model

Pathway: N-acetylmuramate degradation (amino-sugar metabolism) in Salmonella paratyphi A (strain AKU_12601).
